stearoyl-coenzyme A
Homo sapiens, Comparative Toxicogenomics Database, MeSH C017725

Interactions in context:
- stearoyl-coenzyme A binds to and results in decreased activity of GSTA1 protein (PMID 10542059)
- stearoyl-coenzyme A binds to and results in increased activity of PPARA protein (PMID 11139385)
- stearoyl-coenzyme A binds to and results in increased activity of PPARG protein (PMID 11139385)
